tetrakis(N-methyl-4-pyridiniumyl)porphine manganese(III) complex
Sus scrofa, Comparative Toxicogenomics Database, MeSH C050950

Tetrakis(N-methyl-4-pyridiniumyl)porphine manganese(III) complex results in decreased expression of protein:
- BCL2, TNF (PMID 17997382)

Tetrakis(N-methyl-4-pyridiniumyl)porphine manganese(III) complex results in decreased activity of protein:
- CASP8 (PMID 17997382)

Tetrakis(N-methyl-4-pyridiniumyl)porphine manganese(III) complex affects the localization of protein:
- CYCS (PMID 17997382)

Interactions in context:
- tetrakis(N-methyl-4-pyridiniumyl)porphine manganese(III) complex inhibits the reaction [Adenosine Triphosphate results in increased expression of BCL2 protein] (PMID 17997382)
- tetrakis(N-methyl-4-pyridiniumyl)porphine manganese(III) complex inhibits the reaction [Adenosine Triphosphate results in increased activity of CASP8 protein] (PMID 17997382)
- tetrakis(N-methyl-4-pyridiniumyl)porphine manganese(III) complex inhibits the reaction [Adenosine Triphosphate affects the localization of CYCS protein] (PMID 17997382)
- tetrakis(N-methyl-4-pyridiniumyl)porphine manganese(III) complex inhibits the reaction [Adenosine Triphosphate results in increased expression of TNF protein] (PMID 17997382)
